ECM9 (SGD:S000001712)
Organism: Saccharomyces cerevisiae S288C
Type: Gene Ontology causal activity model

Annotated activities:
- ECM9 has geranylgeranyltransferase type III activity; input YKT6; part of protein targeting to membrane (part of fungal-type cell wall organization) [mutant phenotype: PMID 40049413]
- ECM9 has geranylgeranyltransferase type III activity; input YKT6; part of protein targeting to membrane (part of autophagy) [mutant phenotype: PMID 40049413]
- ECM9 acts causally upstream of or within cell wall organization (part of regulation of cell division (part of cellular response to osmotic stress)) [mutant phenotype, no data found: GO_REF:0000015, PMID 39415825]
Other statements:
- ECM9 (part of geranylgeranyltransferase-III complex) [direct assay: PMID 40049413]